GLYCTK (Homo sapiens): relations recorded in Comparative Toxicogenomics Database
Pathway Commons computed the links between genes from records about chemicals. Many just mean that two genes share a chemical or a treatment in the cited papers.

GLYCTK has its expression controlled by PPARA [PMID 19710929].
GLYCTK is affected by 2,3,7,8-tetrachlorodibenzodioxine [PMID 20106945, 21632981, 33387578]; CGP 52608 [PMID 28238834]; N(alpha)-methyl-L-tryptophan [PMID 31054353]; N-Nitrosopyrrolidine [PMID 32234424]; O-methyleugenol [PMID 32234424]; aflatoxin B1 [PMID 20106945, 22100608, 27153756, 30157460]; aldehyde [PMID 25014914]; benzo[a]pyrene [PMID 30157460, 32234424]; bisphenol A [PMID 27685785, 30903817, 33221593]; butanal [PMID 26079696]; carbamazepine [PMID 24752500]; cisplatin [PMID 27392435]; copper(II) sulfate [PMID 19549813]; cyclosporin A [PMID 20106945, 25562108]; diclofenac [PMID 24752500]; fulvestrant [PMID 31601247]; hydrogen peroxide [PMID 20044591]; lead(0) [PMID 19921347]; menadione [PMID 20044591]; paracetamol [PMID 25704631]; pentanal [PMID 26079696]; perfluorononanoic acid [PMID 32588087]; pirinixic acid [PMID 19710929]; propanal [PMID 26079696]; sodium arsenite [PMID 29301061].
GLYCTK is affected by valproic acid [PMID 29154799].
GLYCTK is in a complex with RORA.